PRP45 (SGD:S000000030)
Organism: Saccharomyces cerevisiae S288C
Type: Gene Ontology causal activity model

Annotated activities:
- PRP45 acts in generation of catalytic spliceosome for second transesterification step [genetic interaction: PMID 19016306]
Other statements:
- PRP45 (contributes to first spliceosomal transesterification activity) [curator inference: PMID 12554883]
- PRP45 (contributes to second spliceosomal transesterification activity) [curator inference: PMID 12554883]
- PRP45 (located in nucleus) [direct assay: PMID 12359070]
- PRP45 (part of U2-type catalytic step 1 spliceosome) [direct assay: PMID 12554883]
- PRP45 (part of U2-type catalytic step 2 spliceosome) [direct assay: PMID 12554883]
- PRP45 (part of post-mRNA release spliceosomal complex) [direct assay: PMID 12554883]